Organism: Homo sapiens
Source: DIANA-TarBase

Experimentally supported targets (1):
PRRC2B

microRNA: hsa-miR-1284
